Organism: Fusarium sp. RK97-94
Core enzymes: PKS-NRPS

Genes, in cluster order
- luc8 (BBQ09584.1): protease Luc8
- luc7 (BBQ09585.1): eEF-1B gamma subunit Luc7
- luc6 (BBQ09586.1): esterase Luc6
- luc5 (BBQ09587.1): polyketide synthase-nonribosomal peptide synthetase Luc5
- luc4 (BBQ09589.1): major facilitator superfamily transporter Luc4
- luc3 (BBQ09590.1): aldehyde dehydrogenase Luc3
- luc2 (BBQ09591.1): cytochrome P450 monooxygenase Luc2
- luc1 (BBQ09592.1): methyltransferase Luc1

References: PMID 32043422, doi:10.1080/09168451.2020.1725419

The cluster makes lucilactaene (FunBGCs FBGC00122).